Pathway figure: Pulmonary Sarcoidosis: Experimental Models and Perspectives of Molecular Diagnostics Using Quantum Dots
Paper: Pulmonary Sarcoidosis: Experimental Models and Perspectives of Molecular Diagnostics Using Quantum Dots. Natalia Linkova, et al. Int J Mol Sci. 2023 Jul;24(14). PMC10379333, F3
Text mining of the figure suggests these Homo sapiens genes: ABCA1, CCL2, MTOR, TSC2

Caption: The main signalling molecules and pathways involved in the pathogenesis of sarcoidosis
